Glycosphingolipid biosynthesis - lacto and neolacto series (pathway)

ModelSEED model template for microbial. Each reaction is followed by the functional roles that bring it into a model.

GDP-L-fucose + Lc4Cer <=> GDP + IV2Fuc-nLc4Cer (rxn31293; gapfilling)
GDP-L-fucose + nLc5Cer <=> GDP + Type II B antigen (rxn31294; gapfilling)
GDP-L-fucose + nLc6Cer <=> GDP + VI2Fuc-nLc6 (rxn31296; gapfilling)
GDP-L-fucose + iso-nLc8Cer <=> GDP + Monofucosyllactoisooctaosylceramide (rxn31298; gapfilling)
GDP-L-fucose + Monofucosyllactoisooctaosylceramide <=> GDP + (Gal)4(Glc)1(GlcNAc)3(LFuc)2(Cer)1 (rxn31496; gapfilling)
GDP-L-fucose + Lc4Cer <=> GDP + IV2Fuc-Lc4Cer (rxn31301; gapfilling)
GDP-L-fucose + (Gal)3(GalNAc)1(Glc)1(GlcNAc)1(LFuc)1(Cer)1 <=> GDP + Type IIIH glycolipid (rxn31494; gapfilling)
GDP-L-fucose + (Gal)4(GalNAc)1(Glc)1(GlcNAc)2(LFuc)1(Cer)1 <=> GDP + (Gal)4(GalNAc)1(Glc)1(GlcNAc)2(LFuc)2(Cer)1 (rxn31495; gapfilling)
GDP-L-fucose + (Gal)3(Glc)1(GlcNAc)1(Cer)1 <=> GDP + Type IB glycolipid (rxn31497; gapfilling)